Candidate Homo sapiens genes, from OCR of the figure and alias matching: TM7SF2, NSDHL, HSD17B7, CYP51A1, EBP, LSS, SC5D, DHCR7, SQLE, CYP46A1, DHCR24
Candidate Mus musculus genes, from OCR of the figure and alias matching: hs, Tm7sf2, Nsdhl, Hsd17b7, Ebp, Lss, Sc5d, Dhcr7, Sqle, Cyp46a1, Dhcr24, Ty, oh

Caption: Pathway from squalene to cholesterol and 24S,25-epoxycholesterol. Enzymes are indicated in red.
Paper: Sterols, Oxysterols, and Accessible Cholesterol: Signalling for Homeostasis, in Immunity and During Development. William J. Griffiths, et al. Front Physiol. 2021;12:723224. PMC8531217, F6
Pathway figure: Sterols, Oxysterols, and Accessible Cholesterol: Signalling for Homeostasis, in Immunity and During Development
